NAD(+) biosynthesis in Streptococcus pneumoniae (strain Hungary19A-6)

Class: Cofactor biosynthesis

Sub-pathway: NAD(+) from deamido-NAD(+) (ammonia route)
Step 1 of 1: NH(3)-dependent NAD(+) synthetase, gene nadE (SPH_1550), UniProt B1ICL9, EC 6.3.1.5
  deamido-NAD(+) + NH4(+) + ATP = AMP + diphosphate + NAD(+) + H(+) [RHEA:21188]
  Evidence for the pathway: by sequence model
